Organism: Gallus gallus
Source: iPTMnet
Note: the organism is that of the substrates

Substrates (phosphorylation sites) (1):
- NFIL3 (nuclear factor, interleukin 3 regulated): S182 (UniProt); PMID 15182670

Enzyme: CSNK1E
